MNXR191777: beta-aspartyl-peptidase

Reaction: a proteinogenic amino acid (MNXM1075) + L-aspartate (MNXM1364497) = beta-aspartyl dipeptide (MNXM16879) + H2O (WATER)
Not balanced or not checked.
Compounds:
- a proteinogenic amino acid (MNXM1075; metacycM:Amino-Acids-20), C2H4NO2*, charge 0, SMILES [*][C@H]([NH3+])C(=O)[O-]
- L-aspartate (MNXM1364497; chebi:29991), C4H6NO4, charge -1, SMILES [NH3+][C@@H](CC(=O)[O-])C(=O)[O-]
- beta-aspartyl dipeptide (MNXM16879; metacycM:CPD-12991), C6H8N2O5*, charge -1, SMILES [*]C(NC(=O)C[C@H]([NH3+])C(=O)[O-])C(=O)[O-]
- H2O (WATER; mnx:WATER), H2O, charge 0, SMILES [H]O[H]
EC numbers: 3.4.19.5 (beta-aspartyl-peptidase)

The same reaction in each source database:
- MetaCyc RXN0-3241: beta-aspartyl dipeptide + H2O => L-aspartate + a proteinogenic amino acid
- ModelSEED rxn40790: H2O + CPD-12991 = L-Aspartate + Amino-Acids-20
